Reaction: 4 PMF (MNXM01) [side 1] + ubiquinol-9 (MNXM1094084) [side 2] + NAD(+) (MNXM8) [side 2] = 4 PMF (MNXM01) [side 2] + NADH (MNXM10) [side 2] + ubiquinone-9 (MNXM1363635) [side 2] + H(+) (MNXM1) [side 2]
Mass and charge balanced. Transport between compartments.
Compounds:
- PMF (MNXM01; mnx:PMF), H, charge 1, SMILES [H+]
- ubiquinol-9 (MNXM1094084; chebi:84424), C54H84O4, charge 0, SMILES COC1=C(O)C(C)=C(C/C=C(\C)CC/C=C(\C)CC/C=C(\C)CC/C=C(\C)CC/C=C(\C)CC/C=C(\C)CC/C=C(\C)CC/C=C(\C)CCC=C(C)C)C(O)=C1OC
- NAD(+) (MNXM8; chebi:57540), C21H26N7O14P2, charge -1, SMILES NC(=O)C1=CC=C[N+]([C@@H]2O[C@H](COP(=O)([O-])OP(=O)([O-])OC[C@H]3O[C@@H](N4C=NC5=C4N=CN=C5N)[C@H](O)[C@@H]3O)[C@@H](O)[C@H]2O)=C1
- NADH (MNXM10; chebi:57945), C21H27N7O14P2, charge -2, SMILES NC(=O)C1=CN([C@@H]2O[C@H](COP(=O)([O-])OP(=O)([O-])OC[C@H]3O[C@@H](N4C=NC5=C4N=CN=C5N)[C@H](O)[C@@H]3O)[C@@H](O)[C@H]2O)C=CC1
- ubiquinone-9 (MNXM1363635; chebi:18160), C54H82O4, charge 0, SMILES COC1=C(OC)C(=O)C(C/C=C(\C)CC/C=C(\C)CC/C=C(\C)CC/C=C(\C)CC/C=C(\C)CC/C=C(\C)CC/C=C(\C)CC/C=C(\C)CCC=C(C)C)=C(C)C1=O
- H(+) (MNXM1; mnx:PROTON), H, charge 1, SMILES [H+]

The same reaction in each source database:
- BiGG: 4 H+ [cytosol] + Nicotinamide adenine dinucleotide [mitochondrion] + Ubiquinol-9 [mitochondrion] = 5 H+ [mitochondrion] + Nicotinamide adenine dinucleotide - reduced [mitochondrion] + Ubiquinone-9 [mitochondrion]

Names: NADH-ubiquinone oxidoreductase

Source identifiers: BiGG NADHOR_m
MetaNetX MNXR159746
